Target: MET+PLXNB3
Organism: Homo sapiens
Identifier: complex of P08581_Q9ULL4

Regulation collected from pathway and interaction resources:
- SEMA5A (Semaphorin-5A) acts on MET+PLXNB3 [ICELLNET; PMID 15218527]

Intercellular roles and location: adhesion, cell adhesion, cell surface, extracellular, plasma membrane, plasma membrane transmembrane, receptor, transmembrane